MNXR111505: R07922

Reaction: S-adenosyl-L-homocysteine (MNXM1102167) + H(+) (MNXM1) + 1,7-dimethylxanthine (MNXM758) = S-adenosyl-L-methionine (MNXM1363767) + 7-methylxanthine (MNXM628)
Mass and charge balanced.
Compounds:
- S-adenosyl-L-homocysteine (MNXM1102167; chebi:57856), C14H20N6O5S, charge 0, SMILES NC1=NC=NC2=C1N=CN2[C@@H]1O[C@H](CSCC[C@H]([NH3+])C(=O)[O-])[C@@H](O)[C@H]1O
- H(+) (MNXM1; mnx:PROTON), H, charge 1, SMILES [H+]
- 1,7-dimethylxanthine (MNXM758; chebi:25858), C7H8N4O2, charge 0, SMILES CN1C=NC2=C1C(=O)N(C)C(=O)N2
- S-adenosyl-L-methionine (MNXM1363767; chebi:59789), C15H23N6O5S, charge 1, SMILES C[S+](CC[C@H]([NH3+])C(=O)[O-])C[C@H]1O[C@@H](N2C=NC3=C2N=CN=C3N)[C@H](O)[C@@H]1O
- 7-methylxanthine (MNXM628; chebi:48991), C6H6N4O2, charge 0, SMILES CN1C=NC2=C1C(=O)NC(=O)N2

The same reaction in each source database:
- KEGG R07922: S-Adenosyl-L-methionine + 7-Methylxanthine <=> S-Adenosyl-L-homocysteine + 1,7-Dimethylxanthine
- MetaCyc RXN-7600: S-adenosyl-L-methionine + 7-methylxanthine => H+ + paraxanthine + S-adenosyl-L-homocysteine
- ModelSEED rxn07712 (R07922): S-Adenosyl-L-methionine + 7-Methylxanthine = S-Adenosyl-homocysteine + H+ + Paraxanthine
